ModelSEED biochemistry: EC 1.17.-

2 reactions.

H2O + Ethylenzene <=> 2 H+ + 1-Phenylethanol
  R05495, rxn03787; EC 1.17.-.-; dG'0 1.5 +/- 0.4 kcal/mol (eQuilibrator); KEGG R05495; not balanced as written (CI:2)
H2O + Ethylenzene <=> 2 H+ + (S)-1-Phenylethanol
  R05495, rxn15540; EC 1.17.-.-; dG'0 1.5 +/- 0.4 kcal/mol (eQuilibrator); KEGG R05495; not balanced as written (CI:2)